Organism: Homo sapiens

Regulation collected from pathway and interaction resources:
- SRC (Proto-oncogene tyrosine-protein kinase Src) acts on [this gene product] [dbPTM; PMID 19534553]
- Phosphorylation at Tyr24 by SRC [dbPTM; PMID 19534553]

Intercellular roles and location: ecm, intracellular, secreted

Target: ANXA2P2
Identifier: A6NMY6
Protein name: Putative annexin A2-like protein